Organism: Bos taurus

Pathways
De Novo Triacylglycerol Biosynthesis TG(18:4(6Z,9Z,12Z,15Z)/20:2(11Z,14Z)/22:4(7Z,10Z,13Z,16Z)) (SMP0076071); De Novo Triacylglycerol Biosynthesis TG(18:4(6Z,9Z,12Z,15Z)/20:2(11Z,14Z)/22:5(4Z,7Z,10Z,13Z,16Z)) (SMP0076072); De Novo Triacylglycerol Biosynthesis TG(18:4(6Z,9Z,12Z,15Z)/20:2(11Z,14Z)/22:5(7Z,10Z,13Z,16Z,19Z)) (SMP0076073); De Novo Triacylglycerol Biosynthesis TG(18:4(6Z,9Z,12Z,15Z)/20:2(11Z,14Z)/22:6(4Z,7Z,10Z,13Z,16Z,19Z)) (SMP0076074); De Novo Triacylglycerol Biosynthesis TG(18:4(6Z,9Z,12Z,15Z)/20:2(11Z,14Z)/24:0) (SMP0076075); De Novo Triacylglycerol Biosynthesis TG(18:4(6Z,9Z,12Z,15Z)/20:2(11Z,14Z)/24:1(15Z)) (SMP0076076); De Novo Triacylglycerol Biosynthesis TG(18:4(6Z,9Z,12Z,15Z)/20:3(5Z,8Z,11Z)/20:3(5Z,8Z,11Z)) (SMP0076077); De Novo Triacylglycerol Biosynthesis TG(18:4(6Z,9Z,12Z,15Z)/20:3(5Z,8Z,11Z)/20:3(8Z,11Z,14Z)) (SMP0076078); De Novo Triacylglycerol Biosynthesis TG(18:4(6Z,9Z,12Z,15Z)/20:3(5Z,8Z,11Z)/20:4(5Z,8Z,11Z,14Z)) (SMP0076079); De Novo Triacylglycerol Biosynthesis TG(18:4(6Z,9Z,12Z,15Z)/20:3(5Z,8Z,11Z)/20:4(8Z,11Z,14Z,17Z)) (SMP0076080); De Novo Triacylglycerol Biosynthesis TG(18:4(6Z,9Z,12Z,15Z)/20:3(5Z,8Z,11Z)/20:5(5Z,8Z,11Z,14Z,17Z)) (SMP0076081); De Novo Triacylglycerol Biosynthesis TG(18:4(6Z,9Z,12Z,15Z)/20:3(5Z,8Z,11Z)/22:0) (SMP0076082); De Novo Triacylglycerol Biosynthesis TG(18:4(6Z,9Z,12Z,15Z)/20:3(5Z,8Z,11Z)/22:1(13Z)) (SMP0076083); De Novo Triacylglycerol Biosynthesis TG(18:4(6Z,9Z,12Z,15Z)/20:3(5Z,8Z,11Z)/22:2(13Z,16Z)) (SMP0076084); De Novo Triacylglycerol Biosynthesis TG(18:4(6Z,9Z,12Z,15Z)/20:3(5Z,8Z,11Z)/22:4(7Z,10Z,13Z,16Z)) (SMP0076085); De Novo Triacylglycerol Biosynthesis TG(18:4(6Z,9Z,12Z,15Z)/20:3(5Z,8Z,11Z)/22:5(4Z,7Z,10Z,13Z,16Z)) (SMP0076086); De Novo Triacylglycerol Biosynthesis TG(18:4(6Z,9Z,12Z,15Z)/20:3(5Z,8Z,11Z)/22:5(7Z,10Z,13Z,16Z,19Z)) (SMP0076087); De Novo Triacylglycerol Biosynthesis TG(18:4(6Z,9Z,12Z,15Z)/20:3(5Z,8Z,11Z)/22:6(4Z,7Z,10Z,13Z,16Z,19Z)) (SMP0076088); De Novo Triacylglycerol Biosynthesis TG(18:4(6Z,9Z,12Z,15Z)/20:3(5Z,8Z,11Z)/24:0) (SMP0076089); De Novo Triacylglycerol Biosynthesis TG(18:4(6Z,9Z,12Z,15Z)/20:3(5Z,8Z,11Z)/24:1(15Z)) (SMP0076090); De Novo Triacylglycerol Biosynthesis TG(18:4(6Z,9Z,12Z,15Z)/20:3(8Z,11Z,14Z)/20:3(8Z,11Z,14Z)) (SMP0076091); De Novo Triacylglycerol Biosynthesis TG(18:4(6Z,9Z,12Z,15Z)/20:3(8Z,11Z,14Z)/20:4(5Z,8Z,11Z,14Z)) (SMP0076092); De Novo Triacylglycerol Biosynthesis TG(18:4(6Z,9Z,12Z,15Z)/20:3(8Z,11Z,14Z)/20:4(8Z,11Z,14Z,17Z)) (SMP0076093); De Novo Triacylglycerol Biosynthesis TG(18:4(6Z,9Z,12Z,15Z)/20:3(8Z,11Z,14Z)/20:5(5Z,8Z,11Z,14Z,17Z)) (SMP0076094); De Novo Triacylglycerol Biosynthesis TG(18:4(6Z,9Z,12Z,15Z)/20:3(8Z,11Z,14Z)/22:0) (SMP0076095); De Novo Triacylglycerol Biosynthesis TG(18:4(6Z,9Z,12Z,15Z)/20:3(8Z,11Z,14Z)/22:1(13Z)) (SMP0076096); De Novo Triacylglycerol Biosynthesis TG(18:4(6Z,9Z,12Z,15Z)/20:3(8Z,11Z,14Z)/22:2(13Z,16Z)) (SMP0076097); De Novo Triacylglycerol Biosynthesis TG(18:4(6Z,9Z,12Z,15Z)/20:3(8Z,11Z,14Z)/22:4(7Z,10Z,13Z,16Z)) (SMP0076098); De Novo Triacylglycerol Biosynthesis TG(18:4(6Z,9Z,12Z,15Z)/20:3(8Z,11Z,14Z)/22:5(4Z,7Z,10Z,13Z,16Z)) (SMP0076099); De Novo Triacylglycerol Biosynthesis TG(18:4(6Z,9Z,12Z,15Z)/20:3(8Z,11Z,14Z)/22:5(7Z,10Z,13Z,16Z,19Z)) (SMP0076100); De Novo Triacylglycerol Biosynthesis TG(18:4(6Z,9Z,12Z,15Z)/20:3(8Z,11Z,14Z)/22:6(4Z,7Z,10Z,13Z,16Z,19Z)) (SMP0076101); De Novo Triacylglycerol Biosynthesis TG(18:4(6Z,9Z,12Z,15Z)/20:3(8Z,11Z,14Z)/24:0) (SMP0076102); De Novo Triacylglycerol Biosynthesis TG(18:4(6Z,9Z,12Z,15Z)/20:3(8Z,11Z,14Z)/24:1(15Z)) (SMP0076103); De Novo Triacylglycerol Biosynthesis TG(18:4(6Z,9Z,12Z,15Z)/20:4(5Z,8Z,11Z,14Z)/20:4(5Z,8Z,11Z,14Z)) (SMP0076104); De Novo Triacylglycerol Biosynthesis TG(18:4(6Z,9Z,12Z,15Z)/20:4(5Z,8Z,11Z,14Z)/20:4(8Z,11Z,14Z,17Z)) (SMP0076105); De Novo Triacylglycerol Biosynthesis TG(18:4(6Z,9Z,12Z,15Z)/20:4(5Z,8Z,11Z,14Z)/20:5(5Z,8Z,11Z,14Z,17Z)) (SMP0076106); De Novo Triacylglycerol Biosynthesis TG(18:4(6Z,9Z,12Z,15Z)/20:4(5Z,8Z,11Z,14Z)/22:0) (SMP0076107); De Novo Triacylglycerol Biosynthesis TG(18:4(6Z,9Z,12Z,15Z)/20:4(5Z,8Z,11Z,14Z)/22:1(13Z)) (SMP0076108); De Novo Triacylglycerol Biosynthesis TG(18:4(6Z,9Z,12Z,15Z)/20:4(5Z,8Z,11Z,14Z)/22:2(13Z,16Z)) (SMP0076109); De Novo Triacylglycerol Biosynthesis TG(18:4(6Z,9Z,12Z,15Z)/20:4(5Z,8Z,11Z,14Z)/22:4(7Z,10Z,13Z,16Z)) (SMP0076110); De Novo Triacylglycerol Biosynthesis TG(18:4(6Z,9Z,12Z,15Z)/20:4(5Z,8Z,11Z,14Z)/22:5(4Z,7Z,10Z,13Z,16Z)) (SMP0076111); De Novo Triacylglycerol Biosynthesis TG(18:4(6Z,9Z,12Z,15Z)/20:4(5Z,8Z,11Z,14Z)/22:5(7Z,10Z,13Z,16Z,19Z)) (SMP0076112); De Novo Triacylglycerol Biosynthesis TG(18:4(6Z,9Z,12Z,15Z)/20:4(5Z,8Z,11Z,14Z)/22:6(4Z,7Z,10Z,13Z,16Z,19Z)) (SMP0076113); De Novo Triacylglycerol Biosynthesis TG(18:4(6Z,9Z,12Z,15Z)/20:4(5Z,8Z,11Z,14Z)/24:0) (SMP0076114); De Novo Triacylglycerol Biosynthesis TG(18:4(6Z,9Z,12Z,15Z)/20:4(5Z,8Z,11Z,14Z)/24:1(15Z)) (SMP0076115); De Novo Triacylglycerol Biosynthesis TG(18:4(6Z,9Z,12Z,15Z)/20:4(8Z,11Z,14Z,17Z)/20:4(8Z,11Z,14Z,17Z)) (SMP0076116); De Novo Triacylglycerol Biosynthesis TG(18:4(6Z,9Z,12Z,15Z)/20:4(8Z,11Z,14Z,17Z)/20:5(5Z,8Z,11Z,14Z,17Z)) (SMP0076117); De Novo Triacylglycerol Biosynthesis TG(18:4(6Z,9Z,12Z,15Z)/20:4(8Z,11Z,14Z,17Z)/22:0) (SMP0076118); De Novo Triacylglycerol Biosynthesis TG(18:4(6Z,9Z,12Z,15Z)/20:4(8Z,11Z,14Z,17Z)/22:1(13Z)) (SMP0076119); De Novo Triacylglycerol Biosynthesis TG(18:4(6Z,9Z,12Z,15Z)/20:4(8Z,11Z,14Z,17Z)/22:2(13Z,16Z)) (SMP0076120); De Novo Triacylglycerol Biosynthesis TG(18:4(6Z,9Z,12Z,15Z)/20:4(8Z,11Z,14Z,17Z)/22:4(7Z,10Z,13Z,16Z)) (SMP0076121); De Novo Triacylglycerol Biosynthesis TG(18:4(6Z,9Z,12Z,15Z)/20:4(8Z,11Z,14Z,17Z)/22:5(4Z,7Z,10Z,13Z,16Z)) (SMP0076122); De Novo Triacylglycerol Biosynthesis TG(18:4(6Z,9Z,12Z,15Z)/20:4(8Z,11Z,14Z,17Z)/22:5(7Z,10Z,13Z,16Z,19Z)) (SMP0076123); De Novo Triacylglycerol Biosynthesis TG(18:4(6Z,9Z,12Z,15Z)/20:4(8Z,11Z,14Z,17Z)/22:6(4Z,7Z,10Z,13Z,16Z,19Z)) (SMP0076124); De Novo Triacylglycerol Biosynthesis TG(18:4(6Z,9Z,12Z,15Z)/20:4(8Z,11Z,14Z,17Z)/24:0) (SMP0076125); De Novo Triacylglycerol Biosynthesis TG(18:4(6Z,9Z,12Z,15Z)/20:4(8Z,11Z,14Z,17Z)/24:1(15Z)) (SMP0076126); De Novo Triacylglycerol Biosynthesis TG(18:4(6Z,9Z,12Z,15Z)/20:5(5Z,8Z,11Z,14Z,17Z)/20:5(5Z,8Z,11Z,14Z,17Z)) (SMP0076127); De Novo Triacylglycerol Biosynthesis TG(18:4(6Z,9Z,12Z,15Z)/20:5(5Z,8Z,11Z,14Z,17Z)/22:0) (SMP0076128); De Novo Triacylglycerol Biosynthesis TG(18:4(6Z,9Z,12Z,15Z)/20:5(5Z,8Z,11Z,14Z,17Z)/22:1(13Z)) (SMP0076129); De Novo Triacylglycerol Biosynthesis TG(18:4(6Z,9Z,12Z,15Z)/20:5(5Z,8Z,11Z,14Z,17Z)/22:2(13Z,16Z)) (SMP0076130); De Novo Triacylglycerol Biosynthesis TG(18:4(6Z,9Z,12Z,15Z)/20:5(5Z,8Z,11Z,14Z,17Z)/22:4(7Z,10Z,13Z,16Z)) (SMP0076131); De Novo Triacylglycerol Biosynthesis TG(18:4(6Z,9Z,12Z,15Z)/20:5(5Z,8Z,11Z,14Z,17Z)/22:5(4Z,7Z,10Z,13Z,16Z)) (SMP0076132); De Novo Triacylglycerol Biosynthesis TG(18:4(6Z,9Z,12Z,15Z)/20:5(5Z,8Z,11Z,14Z,17Z)/22:5(7Z,10Z,13Z,16Z,19Z)) (SMP0076133); De Novo Triacylglycerol Biosynthesis TG(18:4(6Z,9Z,12Z,15Z)/20:5(5Z,8Z,11Z,14Z,17Z)/22:6(4Z,7Z,10Z,13Z,16Z,19Z)) (SMP0076134); De Novo Triacylglycerol Biosynthesis TG(18:4(6Z,9Z,12Z,15Z)/20:5(5Z,8Z,11Z,14Z,17Z)/24:0) (SMP0076135); De Novo Triacylglycerol Biosynthesis TG(18:4(6Z,9Z,12Z,15Z)/20:5(5Z,8Z,11Z,14Z,17Z)/24:1(15Z)) (SMP0076136); De Novo Triacylglycerol Biosynthesis TG(18:4(6Z,9Z,12Z,15Z)/22:0/22:0) (SMP0076137); De Novo Triacylglycerol Biosynthesis TG(18:4(6Z,9Z,12Z,15Z)/22:0/22:1(13Z)) (SMP0076138); De Novo Triacylglycerol Biosynthesis TG(18:4(6Z,9Z,12Z,15Z)/22:0/22:2(13Z,16Z)) (SMP0076139); De Novo Triacylglycerol Biosynthesis TG(18:4(6Z,9Z,12Z,15Z)/22:0/22:4(7Z,10Z,13Z,16Z)) (SMP0076140); De Novo Triacylglycerol Biosynthesis TG(18:4(6Z,9Z,12Z,15Z)/22:0/22:5(4Z,7Z,10Z,13Z,16Z)) (SMP0076141); De Novo Triacylglycerol Biosynthesis TG(18:4(6Z,9Z,12Z,15Z)/22:0/22:5(7Z,10Z,13Z,16Z,19Z)) (SMP0076142); De Novo Triacylglycerol Biosynthesis TG(18:4(6Z,9Z,12Z,15Z)/22:0/22:6(4Z,7Z,10Z,13Z,16Z,19Z)) (SMP0076143); De Novo Triacylglycerol Biosynthesis TG(18:4(6Z,9Z,12Z,15Z)/22:0/24:0) (SMP0076144); De Novo Triacylglycerol Biosynthesis TG(18:4(6Z,9Z,12Z,15Z)/22:0/24:1(15Z)) (SMP0076145); De Novo Triacylglycerol Biosynthesis TG(18:4(6Z,9Z,12Z,15Z)/22:1(13Z)/22:1(13Z)) (SMP0076146); De Novo Triacylglycerol Biosynthesis TG(18:4(6Z,9Z,12Z,15Z)/22:1(13Z)/22:2(13Z,16Z)) (SMP0076147); De Novo Triacylglycerol Biosynthesis TG(18:4(6Z,9Z,12Z,15Z)/22:1(13Z)/22:4(7Z,10Z,13Z,16Z)) (SMP0076148); De Novo Triacylglycerol Biosynthesis TG(18:4(6Z,9Z,12Z,15Z)/22:1(13Z)/22:5(4Z,7Z,10Z,13Z,16Z)) (SMP0076149); De Novo Triacylglycerol Biosynthesis TG(18:4(6Z,9Z,12Z,15Z)/22:1(13Z)/22:5(7Z,10Z,13Z,16Z,19Z)) (SMP0076150); De Novo Triacylglycerol Biosynthesis TG(18:4(6Z,9Z,12Z,15Z)/22:1(13Z)/22:6(4Z,7Z,10Z,13Z,16Z,19Z)) (SMP0076151); De Novo Triacylglycerol Biosynthesis TG(18:4(6Z,9Z,12Z,15Z)/22:1(13Z)/24:0) (SMP0076152); De Novo Triacylglycerol Biosynthesis TG(18:4(6Z,9Z,12Z,15Z)/22:1(13Z)/24:1(15Z)) (SMP0076153); De Novo Triacylglycerol Biosynthesis TG(18:4(6Z,9Z,12Z,15Z)/22:2(13Z,16Z)/22:2(13Z,16Z)) (SMP0076154); De Novo Triacylglycerol Biosynthesis TG(18:4(6Z,9Z,12Z,15Z)/22:2(13Z,16Z)/22:4(7Z,10Z,13Z,16Z)) (SMP0076155); De Novo Triacylglycerol Biosynthesis TG(18:4(6Z,9Z,12Z,15Z)/22:2(13Z,16Z)/22:5(4Z,7Z,10Z,13Z,16Z)) (SMP0076156); De Novo Triacylglycerol Biosynthesis TG(18:4(6Z,9Z,12Z,15Z)/22:2(13Z,16Z)/22:5(7Z,10Z,13Z,16Z,19Z)) (SMP0076157); De Novo Triacylglycerol Biosynthesis TG(18:4(6Z,9Z,12Z,15Z)/22:2(13Z,16Z)/22:6(4Z,7Z,10Z,13Z,16Z,19Z)) (SMP0076158); De Novo Triacylglycerol Biosynthesis TG(18:4(6Z,9Z,12Z,15Z)/22:2(13Z,16Z)/24:0) (SMP0076159); De Novo Triacylglycerol Biosynthesis TG(18:4(6Z,9Z,12Z,15Z)/22:2(13Z,16Z)/24:1(15Z)) (SMP0076160); De Novo Triacylglycerol Biosynthesis TG(18:4(6Z,9Z,12Z,15Z)/22:4(7Z,10Z,13Z,16Z)/22:4(7Z,10Z,13Z,16Z)) (SMP0076161); De Novo Triacylglycerol Biosynthesis TG(18:4(6Z,9Z,12Z,15Z)/22:4(7Z,10Z,13Z,16Z)/22:5(4Z,7Z,10Z,13Z,16Z)) (SMP0076162); De Novo Triacylglycerol Biosynthesis TG(18:4(6Z,9Z,12Z,15Z)/22:4(7Z,10Z,13Z,16Z)/22:5(7Z,10Z,13Z,16Z,19Z)) (SMP0076163); De Novo Triacylglycerol Biosynthesis TG(18:4(6Z,9Z,12Z,15Z)/22:4(7Z,10Z,13Z,16Z)/22:6(4Z,7Z,10Z,13Z,16Z,19Z)) (SMP0076164); De Novo Triacylglycerol Biosynthesis TG(18:4(6Z,9Z,12Z,15Z)/22:4(7Z,10Z,13Z,16Z)/24:0) (SMP0076165); De Novo Triacylglycerol Biosynthesis TG(18:4(6Z,9Z,12Z,15Z)/22:4(7Z,10Z,13Z,16Z)/24:1(15Z)) (SMP0076166); De Novo Triacylglycerol Biosynthesis TG(18:4(6Z,9Z,12Z,15Z)/22:5(4Z,7Z,10Z,13Z,16Z)/22:5(4Z,7Z,10Z,13Z,16Z)) (SMP0076167); De Novo Triacylglycerol Biosynthesis TG(18:4(6Z,9Z,12Z,15Z)/22:5(4Z,7Z,10Z,13Z,16Z)/22:5(7Z,10Z,13Z,16Z,19Z)) (SMP0076168); De Novo Triacylglycerol Biosynthesis TG(18:4(6Z,9Z,12Z,15Z)/22:5(4Z,7Z,10Z,13Z,16Z)/22:6(4Z,7Z,10Z,13Z,16Z,19Z)) (SMP0076169); De Novo Triacylglycerol Biosynthesis TG(18:4(6Z,9Z,12Z,15Z)/22:5(4Z,7Z,10Z,13Z,16Z)/24:0) (SMP0076170); De Novo Triacylglycerol Biosynthesis TG(18:4(6Z,9Z,12Z,15Z)/22:5(4Z,7Z,10Z,13Z,16Z)/24:1(15Z)) (SMP0076171); De Novo Triacylglycerol Biosynthesis TG(18:4(6Z,9Z,12Z,15Z)/22:5(7Z,10Z,13Z,16Z,19Z)/22:5(7Z,10Z,13Z,16Z,19Z)) (SMP0076172); De Novo Triacylglycerol Biosynthesis TG(18:4(6Z,9Z,12Z,15Z)/22:5(7Z,10Z,13Z,16Z,19Z)/22:6(4Z,7Z,10Z,13Z,16Z,19Z)) (SMP0076173); De Novo Triacylglycerol Biosynthesis TG(18:4(6Z,9Z,12Z,15Z)/22:5(7Z,10Z,13Z,16Z,19Z)/24:0) (SMP0076174); De Novo Triacylglycerol Biosynthesis TG(18:4(6Z,9Z,12Z,15Z)/22:5(7Z,10Z,13Z,16Z,19Z)/24:1(15Z)) (SMP0076175); De Novo Triacylglycerol Biosynthesis TG(18:4(6Z,9Z,12Z,15Z)/22:6(4Z,7Z,10Z,13Z,16Z,19Z)/22:6(4Z,7Z,10Z,13Z,16Z,19Z)) (SMP0076176); De Novo Triacylglycerol Biosynthesis TG(18:4(6Z,9Z,12Z,15Z)/22:6(4Z,7Z,10Z,13Z,16Z,19Z)/24:0) (SMP0076177); De Novo Triacylglycerol Biosynthesis TG(18:4(6Z,9Z,12Z,15Z)/22:6(4Z,7Z,10Z,13Z,16Z,19Z)/24:1(15Z)) (SMP0076178); De Novo Triacylglycerol Biosynthesis TG(18:4(6Z,9Z,12Z,15Z)/24:0/24:0) (SMP0076179); De Novo Triacylglycerol Biosynthesis TG(18:4(6Z,9Z,12Z,15Z)/24:0/24:1(15Z)) (SMP0076180); De Novo Triacylglycerol Biosynthesis TG(18:4(6Z,9Z,12Z,15Z)/24:1(15Z)/24:1(15Z)) (SMP0076181); De Novo Triacylglycerol Biosynthesis TG(19:0/19:0/20:0) (SMP0108262); De Novo Triacylglycerol Biosynthesis TG(19:0/19:0/21:0) (SMP0108257); De Novo Triacylglycerol Biosynthesis TG(19:0/19:0/22:0) (SMP0108278); De Novo Triacylglycerol Biosynthesis TG(19:0/19:0/a-21:0) (SMP0108922); De Novo Triacylglycerol Biosynthesis TG(19:0/19:0/a-25:0) (SMP0108923); De Novo Triacylglycerol Biosynthesis TG(19:0/19:0/i-21:0) (SMP0108924); De Novo Triacylglycerol Biosynthesis TG(19:0/19:0/i-22:0) (SMP0108925); De Novo Triacylglycerol Biosynthesis TG(19:0/19:0/i-24:0) (SMP0108926); De Novo Triacylglycerol Biosynthesis TG(19:0/20:0/21:0) (SMP0108277); De Novo Triacylglycerol Biosynthesis TG(19:0/20:0/22:0) (SMP0108311); De Novo Triacylglycerol Biosynthesis TG(19:0/20:0/a-21:0) (SMP0108927); De Novo Triacylglycerol Biosynthesis TG(19:0/20:0/a-25:0) (SMP0108928); De Novo Triacylglycerol Biosynthesis TG(19:0/20:0/i-19:0) (SMP0108929); De Novo Triacylglycerol Biosynthesis TG(19:0/20:0/i-20:0) (SMP0108930); De Novo Triacylglycerol Biosynthesis TG(19:0/20:0/i-21:0) (SMP0108931); De Novo Triacylglycerol Biosynthesis TG(19:0/20:0/i-22:0) (SMP0108932); De Novo Triacylglycerol Biosynthesis TG(19:0/20:0/i-24:0) (SMP0108933); De Novo Triacylglycerol Biosynthesis TG(19:0/21:0/10:0) (SMP0108328); De Novo Triacylglycerol Biosynthesis TG(19:0/21:0/12:0) (SMP0108244); De Novo Triacylglycerol Biosynthesis TG(19:0/21:0/13:0) (SMP0108317); De Novo Triacylglycerol Biosynthesis TG(19:0/21:0/14:0) (SMP0108266); De Novo Triacylglycerol Biosynthesis TG(19:0/21:0/15:0) (SMP0108275); De Novo Triacylglycerol Biosynthesis TG(19:0/21:0/16:0) (SMP0108332); De Novo Triacylglycerol Biosynthesis TG(19:0/21:0/17:0) (SMP0108292); De Novo Triacylglycerol Biosynthesis TG(19:0/21:0/18:0) (SMP0108327); De Novo Triacylglycerol Biosynthesis TG(19:0/21:0/21:0) (SMP0108305); De Novo Triacylglycerol Biosynthesis TG(19:0/21:0/22:0) (SMP0108316); De Novo Triacylglycerol Biosynthesis TG(19:0/21:0/8:0) (SMP0108301); De Novo Triacylglycerol Biosynthesis TG(19:0/21:0/a-13:0) (SMP0108934); De Novo Triacylglycerol Biosynthesis TG(19:0/21:0/a-15:0) (SMP0108935); De Novo Triacylglycerol Biosynthesis TG(19:0/21:0/a-17:0) (SMP0108936); De Novo Triacylglycerol Biosynthesis TG(19:0/21:0/a-21:0) (SMP0108937); De Novo Triacylglycerol Biosynthesis TG(19:0/21:0/a-25:0) (SMP0108938); De Novo Triacylglycerol Biosynthesis TG(19:0/21:0/i-12:0) (SMP0108939); De Novo Triacylglycerol Biosynthesis TG(19:0/21:0/i-13:0) (SMP0108940); De Novo Triacylglycerol Biosynthesis TG(19:0/21:0/i-14:0) (SMP0108941); De Novo Triacylglycerol Biosynthesis TG(19:0/21:0/i-15:0) (SMP0108942); De Novo Triacylglycerol Biosynthesis TG(19:0/21:0/i-16:0) (SMP0108943); De Novo Triacylglycerol Biosynthesis TG(19:0/21:0/i-17:0) (SMP0108944); De Novo Triacylglycerol Biosynthesis TG(19:0/21:0/i-18:0) (SMP0108945); De Novo Triacylglycerol Biosynthesis TG(19:0/21:0/i-19:0) (SMP0108946); De Novo Triacylglycerol Biosynthesis TG(19:0/21:0/i-20:0) (SMP0108947); De Novo Triacylglycerol Biosynthesis TG(19:0/21:0/i-21:0) (SMP0108948); De Novo Triacylglycerol Biosynthesis TG(19:0/21:0/i-22:0) (SMP0108949); De Novo Triacylglycerol Biosynthesis TG(19:0/21:0/i-24:0) (SMP0108950); De Novo Triacylglycerol Biosynthesis TG(19:0/22:0/10:0) (SMP0108279); De Novo Triacylglycerol Biosynthesis TG(19:0/22:0/12:0) (SMP0108261); De Novo Triacylglycerol Biosynthesis TG(19:0/22:0/13:0) (SMP0108286); De Novo Triacylglycerol Biosynthesis TG(19:0/22:0/14:0) (SMP0108255); De Novo Triacylglycerol Biosynthesis TG(19:0/22:0/15:0) (SMP0108252); De Novo Triacylglycerol Biosynthesis TG(19:0/22:0/16:0) (SMP0108299); De Novo Triacylglycerol Biosynthesis TG(19:0/22:0/17:0) (SMP0108308); De Novo Triacylglycerol Biosynthesis TG(19:0/22:0/18:0) (SMP0108282); De Novo Triacylglycerol Biosynthesis TG(19:0/22:0/22:0) (SMP0108265); De Novo Triacylglycerol Biosynthesis TG(19:0/22:0/8:0) (SMP0108319); De Novo Triacylglycerol Biosynthesis TG(19:0/22:0/a-13:0) (SMP0108951); De Novo Triacylglycerol Biosynthesis TG(19:0/22:0/a-15:0) (SMP0108952); De Novo Triacylglycerol Biosynthesis TG(19:0/22:0/a-17:0) (SMP0108953); De Novo Triacylglycerol Biosynthesis TG(19:0/22:0/a-21:0) (SMP0108954); De Novo Triacylglycerol Biosynthesis TG(19:0/22:0/a-25:0) (SMP0108955); De Novo Triacylglycerol Biosynthesis TG(19:0/22:0/i-12:0) (SMP0108956); De Novo Triacylglycerol Biosynthesis TG(19:0/22:0/i-13:0) (SMP0108957); De Novo Triacylglycerol Biosynthesis TG(19:0/22:0/i-14:0) (SMP0108958); De Novo Triacylglycerol Biosynthesis TG(19:0/22:0/i-15:0) (SMP0108959); De Novo Triacylglycerol Biosynthesis TG(19:0/22:0/i-16:0) (SMP0108960); De Novo Triacylglycerol Biosynthesis TG(19:0/22:0/i-17:0) (SMP0108961); De Novo Triacylglycerol Biosynthesis TG(19:0/22:0/i-18:0) (SMP0108962); De Novo Triacylglycerol Biosynthesis TG(19:0/22:0/i-19:0) (SMP0108963); De Novo Triacylglycerol Biosynthesis TG(19:0/22:0/i-20:0) (SMP0108964); De Novo Triacylglycerol Biosynthesis TG(19:0/22:0/i-21:0) (SMP0108965); De Novo Triacylglycerol Biosynthesis TG(19:0/22:0/i-22:0) (SMP0108966); De Novo Triacylglycerol Biosynthesis TG(19:0/22:0/i-24:0) (SMP0108967); De Novo Triacylglycerol Biosynthesis TG(19:0/a-21:0/12:0) (SMP0108968); De Novo Triacylglycerol Biosynthesis TG(19:0/a-21:0/13:0) (SMP0108969); De Novo Triacylglycerol Biosynthesis TG(19:0/a-21:0/14:0) (SMP0108970); De Novo Triacylglycerol Biosynthesis TG(19:0/a-21:0/15:0) (SMP0108971); De Novo Triacylglycerol Biosynthesis TG(19:0/a-21:0/16:0) (SMP0108972); De Novo Triacylglycerol Biosynthesis TG(19:0/a-21:0/17:0) (SMP0108973); De Novo Triacylglycerol Biosynthesis TG(19:0/a-21:0/18:0) (SMP0108974); De Novo Triacylglycerol Biosynthesis TG(19:0/a-21:0/8:0) (SMP0108975); De Novo Triacylglycerol Biosynthesis TG(19:0/a-21:0/a-13:0) (SMP0108976); De Novo Triacylglycerol Biosynthesis TG(19:0/a-21:0/a-15:0) (SMP0108977); De Novo Triacylglycerol Biosynthesis TG(19:0/a-21:0/a-17:0) (SMP0108978); De Novo Triacylglycerol Biosynthesis TG(19:0/a-21:0/a-21:0) (SMP0108979); De Novo Triacylglycerol Biosynthesis TG(19:0/a-21:0/a-25:0) (SMP0108980); De Novo Triacylglycerol Biosynthesis TG(19:0/a-21:0/i-12:0) (SMP0108981); De Novo Triacylglycerol Biosynthesis TG(19:0/a-21:0/i-13:0) (SMP0108982); De Novo Triacylglycerol Biosynthesis TG(19:0/a-21:0/i-14:0) (SMP0108983); De Novo Triacylglycerol Biosynthesis TG(19:0/a-21:0/i-15:0) (SMP0108984); De Novo Triacylglycerol Biosynthesis TG(19:0/a-21:0/i-16:0) (SMP0108985); De Novo Triacylglycerol Biosynthesis TG(19:0/a-21:0/i-17:0) (SMP0108986); De Novo Triacylglycerol Biosynthesis TG(19:0/a-21:0/i-18:0) (SMP0108987); De Novo Triacylglycerol Biosynthesis TG(19:0/a-21:0/i-19:0) (SMP0108988); De Novo Triacylglycerol Biosynthesis TG(19:0/a-21:0/i-20:0) (SMP0108989); De Novo Triacylglycerol Biosynthesis TG(19:0/a-21:0/i-21:0) (SMP0108990); De Novo Triacylglycerol Biosynthesis TG(19:0/a-21:0/i-22:0) (SMP0108991); De Novo Triacylglycerol Biosynthesis TG(19:0/a-21:0/i-24:0) (SMP0108992); De Novo Triacylglycerol Biosynthesis TG(19:0/a-25:0/12:0) (SMP0108993); De Novo Triacylglycerol Biosynthesis TG(19:0/a-25:0/13:0) (SMP0108994); De Novo Triacylglycerol Biosynthesis TG(19:0/a-25:0/14:0) (SMP0108995); De Novo Triacylglycerol Biosynthesis TG(19:0/a-25:0/15:0) (SMP0108996); De Novo Triacylglycerol Biosynthesis TG(19:0/a-25:0/16:0) (SMP0108997); De Novo Triacylglycerol Biosynthesis TG(19:0/a-25:0/17:0) (SMP0108998); De Novo Triacylglycerol Biosynthesis TG(19:0/a-25:0/18:0) (SMP0108999); De Novo Triacylglycerol Biosynthesis TG(19:0/a-25:0/8:0) (SMP0109000); De Novo Triacylglycerol Biosynthesis TG(19:0/a-25:0/a-13:0) (SMP0109001); De Novo Triacylglycerol Biosynthesis TG(19:0/a-25:0/a-15:0) (SMP0109002); De Novo Triacylglycerol Biosynthesis TG(19:0/a-25:0/a-17:0) (SMP0109003); De Novo Triacylglycerol Biosynthesis TG(19:0/a-25:0/a-25:0) (SMP0109004); De Novo Triacylglycerol Biosynthesis TG(19:0/a-25:0/i-12:0) (SMP0109005); De Novo Triacylglycerol Biosynthesis TG(19:0/a-25:0/i-13:0) (SMP0109006); De Novo Triacylglycerol Biosynthesis TG(19:0/a-25:0/i-14:0) (SMP0109007); De Novo Triacylglycerol Biosynthesis TG(19:0/a-25:0/i-15:0) (SMP0109008); De Novo Triacylglycerol Biosynthesis TG(19:0/a-25:0/i-16:0) (SMP0109009); De Novo Triacylglycerol Biosynthesis TG(19:0/a-25:0/i-17:0) (SMP0109010); De Novo Triacylglycerol Biosynthesis TG(19:0/a-25:0/i-18:0) (SMP0109011); De Novo Triacylglycerol Biosynthesis TG(19:0/a-25:0/i-19:0) (SMP0109012); De Novo Triacylglycerol Biosynthesis TG(19:0/a-25:0/i-20:0) (SMP0109013); De Novo Triacylglycerol Biosynthesis TG(19:0/a-25:0/i-21:0) (SMP0109014); De Novo Triacylglycerol Biosynthesis TG(19:0/a-25:0/i-22:0) (SMP0109015); De Novo Triacylglycerol Biosynthesis TG(19:0/a-25:0/i-24:0) (SMP0109016); De Novo Triacylglycerol Biosynthesis TG(19:0/i-20:0/i-20:0) (SMP0109017); De Novo Triacylglycerol Biosynthesis TG(19:0/i-20:0/i-21:0) (SMP0109018); De Novo Triacylglycerol Biosynthesis TG(19:0/i-20:0/i-22:0) (SMP0109019); De Novo Triacylglycerol Biosynthesis TG(19:0/i-20:0/i-24:0) (SMP0109020); De Novo Triacylglycerol Biosynthesis TG(19:0/i-21:0/12:0) (SMP0109021); De Novo Triacylglycerol Biosynthesis TG(19:0/i-21:0/13:0) (SMP0109022); De Novo Triacylglycerol Biosynthesis TG(19:0/i-21:0/14:0) (SMP0109023); De Novo Triacylglycerol Biosynthesis TG(19:0/i-21:0/15:0) (SMP0109024)

Protein: Dihydroxyacetone phosphate acyltransferase (gene GNPAT, UniProt A4IF87, BMDBP00212) (part 32 of 47)